L-arginine biosynthesis in Laccaria bicolor (strain S238N-H82 / ATCC MYA-4686) (Bicoloured deceiver) (Laccaria laccata var. bicolor)

Class: Amino-acid biosynthesis

Sub-pathway: L-ornithine and N-acetyl-L-glutamate from L-glutamate and N(2)-acetyl-L-ornithine (cyclic)
Step 1 of 1: Arginine biosynthesis bifunctional protein ArgJ, mitochondrial, gene LACBIDRAFT_324786, UniProt B0D316, EC 2.3.1.35, 2.3.1.1
  N(2)-acetyl-L-ornithine + L-glutamate = N-acetyl-L-glutamate + L-ornithine [RHEA:15349]
  L-glutamate + acetyl-CoA = N-acetyl-L-glutamate + CoA + H(+) [RHEA:24292]
  Location: Mitochondrion matrix
  Evidence for the pathway: by sequence model

Sub-pathway: N(2)-acetyl-L-ornithine from L-glutamate
Step 1 of 4: Amino-acid acetyltransferase, mitochondrial, gene ARG2, UniProt B0CR45, EC 2.3.1.1
  L-glutamate + acetyl-CoA = N-acetyl-L-glutamate + CoA + H(+) [RHEA:24292]
  Location: Mitochondrion
Step 1 of 4: Arginine biosynthesis bifunctional protein ArgJ, mitochondrial, gene LACBIDRAFT_324786, UniProt B0D316, EC 2.3.1.35, 2.3.1.1
  N(2)-acetyl-L-ornithine + L-glutamate = N-acetyl-L-glutamate + L-ornithine [RHEA:15349]
  L-glutamate + acetyl-CoA = N-acetyl-L-glutamate + CoA + H(+) [RHEA:24292]
  Location: Mitochondrion matrix
  Function: Catalyzes two activities which are involved in the cyclic version of arginine biosynthesis: the synthesis of acetylglutamate from glutamate and acetyl-CoA, and of ornithine by transacetylation between acetylornithine and glutamate.
  Evidence for the pathway: by sequence model
